5alpha-Androstane-3,11,17-trione (cpd09968) in ModelSEED biochemistry

formula C19H26O3, charge 0, mass 302.0; SMILES C[C@]12CCC(=O)C[C@@H]1CC[C@@H]1[C@@H]2C(=O)C[C@]2(C)C(=O)CC[C@@H]12; InChIKey VRHVOUYZPKSINF-XNTXBEAUSA-N

Synonyms: 11-oxo-5alpha-androstanedione; 11K-5alpha-dione; 11KDHA4

KEGG C14269; MetaCyc CPD-23985

Formed in:
- NAD + 11-oxodihydrotestosterone <=> NADH + H+ + 5alpha-Androstane-3,11,17-trione (rxn59744)
- NADP + 11beta-hydroxy-5alpha-androstanedione <=> NADPH + H+ + 5alpha-Androstane-3,11,17-trione (rxn59751)
- NADP + 11-oxodihydrotestosterone <=> NADPH + H+ + 5alpha-Androstane-3,11,17-trione (rxn60668)
Consumed in:
- NADP + 5alpha-Androstane-3,11,17-trione <=> NADPH + H+ + Adrenosterone (rxn59896)